Relations of Homo sapiens RRAS in NCI Pathway Interaction Database, through Pathway Commons
These relations were computed from reaction records, so a cited paper may support only one of the underlying steps.

RRAS has its state changed by RASGRF1 [PMID 9228027, 10777492, 10835426, 10918068, 12782630, 14988412 and 3 more]; RASGRP1 [PMID 9228027, 10777492, 10835426, 10918068, 12782630, 14988412 and 3 more]; RASGRP3 [PMID 9228027, 10777492, 10835426, 10918068, 12782630, 14988412 and 3 more].